Chlorophyll degradation in Oryza sativa subsp. japonica (Rice)

Class: Porphyrin-containing compound metabolism

Member: Pheophorbide a oxygenase, chloroplastic, gene PAO (Os03g0146400), UniProt Q0DV66, EC 1.14.15.17
  pheophorbide a + 2 reduced [2Fe-2S]-[ferredoxin] + O2 + 2 H(+) => red chlorophyll catabolite + 2 oxidized [2Fe-2S]-[ferredoxin] [RHEA:48140]
  Cofactors: [2Fe-2S] cluster
  Location: Plastid, chloroplast
  Evidence for the pathway: curator inference
Member: Red chlorophyll catabolite reductase 1, chloroplastic, gene RCCR1 (Os10g0389200), UniProt Q338P6, EC 1.3.7.12
  red chlorophyll catabolite + 2 reduced [2Fe-2S]-[ferredoxin] + 3 H(+) => primary fluorescent chlorophyll catabolite + 2 oxidized [2Fe-2S]-[ferredoxin] [RHEA:24752]
  Location: Plastid, chloroplast
  Function: Catalyzes the key reaction of chlorophyll catabolism, porphyrin macrocycle cleavage of pheophorbide a (pheide a) to a primary fluorescent catabolite (pFCC). Works in a two-step reaction with pheophorbide a oxygenase (PaO) by reducing the C20/C1 double bond of the intermediate, RCC. Belongs to the chlorophyll catabolic enzymes (CCEs) (By similarity). May play a role in senescence and response to wounding (PubMed:21807436).
  Evidence for the pathway: curator inference
